MNXR120685: reaction in the MetaNetX namespace

Reaction: 2-oxoglutarate (MNXM1368744) + (R)-beta-hydroxy-L-kynurenine (MNXM163628) = (3R)-4-(2-aminophenyl)-3-hydroxy-2,4-dioxobutanoate (MNXM163964) + L-glutamate (MNXM741173)
Mass and charge balanced.
Compounds:
- 2-oxoglutarate (MNXM1368744; chebi:16810), C5H4O5, charge -2, SMILES O=C([O-])CCC(=O)C(=O)[O-]
- (R)-beta-hydroxy-L-kynurenine (MNXM163628; metacycM:CPD-18532), C10H12N2O4, charge 0, SMILES NC1=C(C(=O)[C@H](O)[C@H]([NH3+])C(=O)[O-])C=CC=C1
- (3R)-4-(2-aminophenyl)-3-hydroxy-2,4-dioxobutanoate (MNXM163964; metacycM:CPD-18544), C10H8NO5, charge -1, SMILES NC1=CC=CC=C1C(=O)[C@@H](O)C(=O)C(=O)[O-]
- L-glutamate (MNXM741173; chebi:29985), C5H8NO4, charge -1, SMILES [NH3+][C@@H](CCC(=O)[O-])C(=O)[O-]
EC numbers: 2.6.1

The same reaction in each source database:
- MetaCyc RXN-17142: (R)-beta-hydroxy-L-kynurenine + 2-oxoglutarate => (3R)-4-(2-aminophenyl)-3-hydroxy-2,4-dioxobutanoate + L-glutamate
- ModelSEED rxn43739: 2-Oxoglutarate + (2S,3R)-4-(2-aminophenyl)-2-amino-3-hydroxy-4-oxobutanoate = L-Glutamate + (3R)-4-(2-aminophenyl)-3-hydroxy-2,4-dioxobutanoate
